Organism: Arabidopsis thaliana
Source: GreenCells
Tissue: floral abscission zone

Published markers (5):
- AT3G18280 (Bifunctional inhibitor/lipid-transfer protein/seed storage 2S albumin superfamily protein): TED4; https://doi.org/10.1101/2022.07.14.500021
- GDU4 (glutamine dumper 4): GDU4; https://doi.org/10.1101/2022.07.14.500021
- NIP6;1 (NOD26-like intrinsic protein 6;1): NIP6; https://doi.org/10.1101/2022.07.14.500021
- SULTR2;1 (slufate transporter 2;1): AST68; https://doi.org/10.1101/2022.07.14.500021
- SULTR3;4 (sulfate transporter 3;4): SULTR3_4 ; https://doi.org/10.1101/2022.07.14.500021

Cell type: Vascular subtype 1, floral abscission zone
